Tcf23 (MGI:MGI:1934960)
GO-CAM causal activity model. Organism: Mus musculus.

Annotated activities:
- Tcf23 acts causally upstream of or within positive regulation of gene expression [PMID 24571987]
- Tcf23 acts causally upstream of or within decidualization [PMID 24571987]